MNXR167566: reaction in the MetaNetX namespace

Reaction: a triacyl-sn-glycerol [side 1] = a triacyl-sn-glycerol [side 2]
Mass and charge balanced. Transport between compartments.

The same reaction in each source database:
- Rhea 39011: a triacyl-sn-glycerol(in) = a triacyl-sn-glycerol(out)
